Causal activity model. Organism: Mus musculus.

Other statements:
- Ttll1 (active in ciliary basal body) [PMID 17499049]
- Ttll11 (active in ciliary basal body) [PMID 17499049]
- Ttll4 (active in 9+0 non-motile cilium) [PMID 17499049]
- Ttll4 (active in ciliary basal body) [PMID 17499049]
- Ttll5 (active in 9+0 non-motile cilium) [PMID 17499049]
- Ttll5 (active in ciliary basal body) [PMID 17499049]
- Ttll6 (active in 9+0 non-motile cilium) [PMID 17499049]
- Ttll6 (active in ciliary basal body) [PMID 17499049]
- Ttll7 (active in 9+0 non-motile cilium) [PMID 17499049]
- Ttll7 (active in ciliary basal body) [PMID 17499049]
- Ttll9 (active in ciliary basal body) [PMID 17499049]

Gene products: Ttll1, Ttll11, Ttll4, Ttll5, Ttll6, Ttll7, Ttll9

Model: A targeted multienzyme mechanism for selective microtubule polyglutamylation. - PMID:17499049 - KRC